Relations of Homo sapiens HAL in Comparative Toxicogenomics Database, through Pathway Commons

HAL is affected by 17beta-estradiol [PMID 20106945, 21632981, 32145629]; 2,3,7,8-tetrachlorodibenzodioxine [PMID 11489354, 11906171, 16054898, 16960034, 18178546, 18343893 and 9 more]; 3,3',4,4',5-pentachlorobiphenyl [PMID 19692669, 20959002, 23994337]; Arsenic [PMID 32525701]; BKM120 [PMID 36139627]; Lactic Acid [PMID 30851411]; N(alpha)-methyl-L-tryptophan [PMID 31054353]; Zinc deficiency [PMID 18356318]; aflatoxin B1 [PMID 19770486, 27153756]; all-trans-retinoic acid [PMID 16604517, 33167477]; aristolochic acid A [PMID 33212167]; benzo[a]pyrene [PMID 19770486, 21632981, 22228805, 22316170, 27901495]; calcitriol [PMID 12798352]; cisplatin [PMID 27594783]; cyclosporin A [PMID 20106945, 25562108, 27989131]; fonofos [PMID 22847954]; hexadecanoic acid [PMID 17658692]; methoxsalen [PMID 20880231]; nickel atom [PMID 23195993]; paracetamol [PMID 17093179, 18346771, 18544908, 29067470]; parathion [PMID 22847954]; perfluorononanoic acid [PMID 32588087]; pinosylvin [PMID 23333577]; quercetin [PMID 21632981]; quinolin-8-ol [PMID 21632981].
HAL is affected by sotorasib [PMID 36139627]; terbufos [PMID 22847954]; trametinib [PMID 36139627]; tris(2-butoxyethyl) phosphate [PMID 29024780]; urethane [PMID 28818685]; valproic acid [PMID 15901671, 29154799]; vanadyl sulfate [PMID 16330358].